MNXR180174: TR_met447_c_r

Reaction: methyl (indol-3-yl)acetate [side 1] = methyl (indol-3-yl)acetate [side 2]
Mass and charge balanced. Transport between compartments.
Compounds:
- methyl (indol-3-yl)acetate (MNXM1093386; chebi:72782), C11H11NO2, charge 0, SMILES COC(=O)CC1=CNC2=C1C=CC=C2

The same reaction in each source database:
- ModelSEED rxn32498 (TR_met447_c_r): IAA methyl ester [inside] = IAA methyl ester [outside]
